Plata2010_P_falciparum_iTH366 (BioModels MODEL1007060000): Carbohydrates Glycolysis
Organism: Plasmodium falciparum
25 reactions and 21 genes.

- D Glycerate 2 phosphate <-> H2O_H2O + Phosphoenolpyruvate_C3H2O6P in the cytosol. phosphopyruvate_hydratase (EC 4.2.1.11), encoded by PF10_0155.
- ADP_C10H12N5O10P2 + H_H + Phosphoenolpyruvate_C3H2O6P -> ATP_C10H12N5O13P3 + Pyruvate_C3H3O3 in the cytosol. pyruvate_kinase (EC 2.7.1.40), no gene assigned.
- ATP_C10H12N5O13P3 + Glycerol_C3H8O3 -> ADP_C10H12N5O10P2 + Glycerol 3 phosphate + H_H in the cytosol. glycerol_kinase (EC 2.7.1.30), encoded by PF13_0269.
- 3 Phospho D glycerate + ATP_C10H12N5O13P3 <-> 3 Phospho D glyceroyl phosphate + ADP_C10H12N5O10P2 in the cytosol. phosphoglycerate_kinase (EC 2.7.2.3), encoded by PFI1105w.
- Glyceraldehyde 3 phosphate + Nicotinamide adenine dinucleotide + Phosphate_HO4P <-> 3 Phospho D glyceroyl phosphate + H_H + Nicotinamide adenine dinucleotide reduced in the cytosol. glyceraldehyde-3-phosphate dehydrogenase (phosphorylating) (EC 1.2.1.12), encoded by PF14_0598.
- D Glyceraldehyde + H_H + Nicotinamide adenine dinucleotide phosphate reduced <-> Glycerol_C3H8O3 + Nicotinamide adenine dinucleotide phosphate in the cytosol. aldehyde_reductase (EC 1.1.1.21), encoded by MAL13P1_324.
- L Lactate + Nicotinamide adenine dinucleotide <-> H_H + Nicotinamide adenine dinucleotide reduced + Pyruvate_C3H3O3 in the cytosol. L-lactate_dehydrogenase (EC 1.1.1.27), encoded by (PF13_0141) or (PF13_0144).
- D Glucose + H_H + Nicotinamide adenine dinucleotide phosphate reduced -> Nicotinamide adenine dinucleotide phosphate + D Sorbitol in the cytosol. aldehyde_reductase (EC 1.1.1.21), encoded by MAL13P1_324.
- Dihydroxyacetone phosphate + H_H + Nicotinamide adenine dinucleotide reduced -> Glycerol 3 phosphate + Nicotinamide adenine dinucleotide in the cytosol. glycerol-3-phosphate dehydrogenase (NAD+) (EC 1.1.1.8), encoded by PFL0780w.
- H_H + Methylglyoxal_C3H4O2 + Nicotinamide adenine dinucleotide reduced -> D Lactaldehyde + Nicotinamide adenine dinucleotide in the cytosol. aldehyde_reductase (EC 1.1.1.21), encoded by MAL13P1_324.
- ATP_C10H12N5O13P3 + D Glucose -> ADP_C10H12N5O10P2 + D Glucose 6 phosphate + H_H in the cytosol. hexokinase (EC 2.7.1.1), encoded by PFF1155w.
- D Glucose 6 phosphate <-> D Fructose 6 phosphate in the cytosol. Glucose-6-phosphate_isomerase (EC 5.3.1.9), encoded by PF14_0341.
- ATP_C10H12N5O13P3 + D Fructose 6 phosphate -> ADP_C10H12N5O10P2 + D Fructose 1 6 bisphosphate + H_H in the cytosol. 6-phosphofructokinase (EC 2.7.1.11), encoded by (PF11_0294) or (PFI0755c).
- D Fructose 1 6 bisphosphate <-> Dihydroxyacetone phosphate + Glyceraldehyde 3 phosphate in the cytosol. Fructose-bisphosphate_aldolase (EC 4.1.2.13), encoded by PF14_0425.
- Dihydroxyacetone phosphate <-> Glyceraldehyde 3 phosphate in the cytosol. Triose-phosphate_isomerase (EC 5.3.1.1), encoded by PF14_0378.
- D Glucose 1 phosphate <-> D Glucose 6 phosphate in the cytosol. Phosphoglucomutase (EC 5.4.2.2), encoded by PF10_0122.
- ATP_C10H12N5O13P3 + D Tagatose 6 phosphate -> ADP_C10H12N5O10P2 + H_H + D Tagatose 1 6 biphosphate in the cytosol. 6-phosphofructokinase (EC 2.7.1.11), encoded by (PF11_0294) or (PFI0755c).
- ATP_C10H12N5O13P3 + D Fructose -> ADP_C10H12N5O10P2 + D Fructose 6 phosphate + H_H in the cytosol. hexokinase (EC 2.7.1.1), encoded by PFF1155w.
- ATP_C10H12N5O13P3 + D Mannose -> ADP_C10H12N5O10P2 + D Mannose 6 phosphate + H_H in the cytosol. hexokinase (EC 2.7.1.1), encoded by PFF1155w.
- Flavin adenine dinucleotide oxidized + Glycerol 3 phosphate -> Dihydroxyacetone phosphate + Flavin adenine dinucleotide reduced in the mitochondria. G3PD_mt (EC 1.1.5.3), encoded by PFC0275w.
- D Glycerate 2 phosphate <-> 3 Phospho D glycerate in the cytosol. Phosphoglycerate_mutase (EC 5.4.2.1), encoded by (PF11_0208) or (PFD0660w).
- Dihydroxyacetone phosphate <-> Glyceraldehyde 3 phosphate in the apicoplast. Triose-phosphate_isomerase (EC 5.3.1.1), encoded by PFC0831w.
- Dihydroxyacetone phosphate + H_H + Nicotinamide adenine dinucleotide reduced -> Glycerol 3 phosphate + Nicotinamide adenine dinucleotide in the apicoplast. glycerol-3-phosphate dehydrogenase (NAD+) (EC 1.1.1.8), encoded by PF11_0157.
- ADP_C10H12N5O10P2 + H_H + Phosphoenolpyruvate_C3H2O6P -> ATP_C10H12N5O13P3 + Pyruvate_C3H3O3 in the apicoplast. pyruvate_kinase (EC 2.7.1.40), encoded by PF10_0363.
- alpha D Ribose 1 phosphate <-> alpha D Ribose 5 phosphate in the cytosol. Phosphoglucomutase (EC 5.4.2.2), encoded by PF10_0122.

Genes: MAL13P1_324, PF10_0155, PF14_0425, PFC0275w, PF14_0598, PF13_0269, PFF1155w, PF13_0141, PF13_0144, PF11_0294, PFI0755c, PF14_0341, PFI1105w, PF11_0208, PFD0660w, PF10_0122, PF14_0378, PFC0831w, PFL0780w, PF11_0157, PF10_0363